A compound

## Properties
- Formula: C27H42NO2. Cl
- Exact mass: 447.2904
- Mol weight: 448.08

Name of this compound: Benzethonium chloride
KEGG compound C12539

## Comment
- Same as: D01140

## Cross-references
- CAS: 121-54-0
- PubChem: 582929
- ChEBI: 31264
